Toll-like receptor (TLR) stimulation, signaling, and immunological outcomes
Bacterial lipids: powerful modifiers of the innate immune response. Courtney E. Chandler, et al. F1000Res. 2017;6:F1000 Faculty Rev-1334. PMC5553087, F1

Microbial pathogen-associated molecular patterns (PAMPs) recognized by TLRs lead to initiation of signaling cascades in a MyD88-dependent manner. TLR4 may also signal through an alternative TRIF/TRAM pathway. The signals from both pathways converge on specific transcription factors, which translocate to the nucleus and upregulate immune genes involved in responding to microbial stimuli. The canonical outcomes of TLR4 and TLR2 signaling are upregulation of inflammatory cytokines, which in turn can help recruit other immune cells and promote anti-microbial effectors.

Possible Homo sapiens genes, matched automatically to the figure's text: TLR1, TLR2, TLR4, TIRAP, MYD88, TLR6, TRAF6, TRAF3, IRAK1, TBK1, TAB2, IRF3, IRF7, IRAK4
